BioModels MODEL1004070001: Vaseghi1999_Pentose_PP_yeast

Organism: Saccharomyces cerevisiae
Publication: PMID 10935926

Model as described in:
In vivo dynamics of the pentose phosphate pathway in Saccharomyces cerevisiae
Vaseghi S, Baumeister A, Rizzi M, Reuss M. Metab Eng. 1999 Apr;1(2):128-40. PMID: 10935926 , doi: 10.1006/mben.1998.0110 ;
Abstract:
The in vivo dynamics of the pentose phosphate pathway has been studied with transient experiments in continuous culture of Saccharomyces cerevisiae. Rapid sampling was performed with a special sampling device after disturbing the steady state with a pulse of glucose. The time span of observation was 120 s after the pulse. During this short time period the dynamic effect of protein biosynthesis can be neglected. The metabolites of interest (glucose 6-phosphate, NADP, NADPH, 6-phosphogluconate, and MgATP2-) we determined with enzymatic assays and HPLC. The experimental observations were then used for the identification of kinetic rate equations and parameters under in vivo conditions. In accordance with results from in vitro studies the in vivo diagnosis supports an ordered Bi-Bi mechanism with noncompetitive inhibition by MgATP2- for the enzyme glucose-6-phosphate dehydrogenase. In the case of 6-phosphogluconate dehydrogenase an ordered Bi-Ter mechanism with a competitive inhibition by MgATP2- has been found. Because the MgATP2- concentration decreases abruptly after the pulse of glucose the inhibitory effect vanishes and the flux through the pentose phosphate pathway increases. This regulation phenomenon guarantees the balance of fluxes through glycolysis and pentose phosphate pathway during the dynamic time period.
Typographical errors found and corrected from the original manuscript:
rMax given for 6GPDH and 6PGDH are reversed (by solving their defining equations)
Eq (52) should read C_NADPH(t) = 0.16 + ... (from Fig. 2)
While the model is identical to the one described in the article, it cannot reproduce all time courses displayed in the article. The time courses for S7P and X5P differ from fig 5 and some of the reaction rates show slightly different dynamics than in fig 7.

Compartments: intracellular (size 1) GO:0005576

Species
- glucose 6-phosphate: symbol C_G6P; initial 0.9; fixed; CHEBI:14314
- 6-phosphogluconate: symbol C_6PG; initial 0.25; CHEBI:16863
- ribulose 5-phosphate: symbol C_Ru5P; initial 0.033; CHEBI:17363
- xylulose 5-phosphate: symbol C_X5P; initial 0.041; CHEBI:16332
- fructose 6-phosphate: symbol C_F6P; initial 0.17; fixed; CHEBI:15946
- erythrose 4-phosphate: symbol C_E4P; initial 0.029; CHEBI:48153
- glyceraldehyde 3-phosphate: symbol C_GAP; initial 0.064; fixed; CHEBI:17138
- ribose 5-phosphate: symbol C_R5P; initial 0.118; CHEBI:17797
- sedoheptulose 7-phosphate: symbol C_S7P; initial 0.082; CHEBI:15721
- phosphoribosylpyrophosphate: symbol C_PRPP; initial 0; fixed; CHEBI:17111
- phenylalanine: symbol C_PHE; initial 0; fixed; CHEBI:28044
- tyrosine: symbol C_TYR; initial 0; fixed; CHEBI:18186
- tryptophan: symbol C_TRP; initial 0; fixed; CHEBI:27897
- NADP+: symbol C_NADP; initial 0.17; fixed; CHEBI:18009
- NADPH: symbol C_NADPH; initial 0.16; fixed; CHEBI:16474
- MgATP: symbol C_MgATP; initial 2.3; fixed; CHEBI:30617

Reactions
1. G6PDH: glucose 6-phosphate + NADP+ => 6-phosphogluconate + NADPH
   modifier: MgATP (lowers the rate)
   rate = CV * rMax_G6PDH * C_NADP / ((C_NADP + K_NADP_1 * (C_NADPH / Ki_NADPH_1 + 1)) * (C_MgATP / Ki_MgATP_1 + 1))
   with rMax_G6PDH = 0.654 mM per second, K_NADP_1 = 0.116 mM, Ki_MgATP_1 = 0.33 mM, Ki_NADPH_1 = 1.702 mM
2. 6PGDH: 6-phosphogluconate + NADP+ => NADPH + ribulose 5-phosphate
   modifier: MgATP (lowers the rate)
   rate = CV * rMax_6PGDH * C_NADP / (C_NADP + K_NADP_2 * (C_NADPH / Ki_NADPH_2 + 1) * (C_MgATP / Ki_MgATP_2 + 1))
   with rMax_6PGDH = 44.19 mM per second, K_NADP_2 = 1.848 mM, Ki_MgATP_2 = 0.109 mM, Ki_NADPH_2 = 0.055 mM
3. R5PI: ribulose 5-phosphate => ribose 5-phosphate
   rate = CV * rMax_R5PI * C_Ru5P
   with rMax_R5PI = 0.57 mM per second
4. TKL1: ribose 5-phosphate + xylulose 5-phosphate => glyceraldehyde 3-phosphate + sedoheptulose 7-phosphate
   rate = CV * rMax_TKL1 * C_R5P * C_X5P
   with rMax_TKL1 = 3.24 mM per second
5. Ru5PE: ribulose 5-phosphate => xylulose 5-phosphate
   rate = CV * rMax_RU5PE * C_Ru5P
   with rMax_RU5PE = 0.85 mM per second
6. TKL2: erythrose 4-phosphate + xylulose 5-phosphate => fructose 6-phosphate + glyceraldehyde 3-phosphate
   rate = CV * rMax_TKL2 * C_E4P * C_X5P
   with rMax_TKL2 = 10.5 mM per second
7. PKDHA: erythrose 4-phosphate => phenylalanine + tryptophan + tyrosine
   rate = CV * rMax_PKDA * C_E4P / (C_E4P + Km_PKDA)
   with Km_PKDA = 0.009 mM, rMax_PKDA = 0.004 mM per second
8. RPPK: ribose 5-phosphate => phosphoribosylpyrophosphate
   rate = CV * rMax_PPK * C_R5P / (C_R5P + Km_PPK)
   with Km_PPK = 0.009 mM, rMax_PPK = 0.003 mM per second
9. TAL: glyceraldehyde 3-phosphate + sedoheptulose 7-phosphate => erythrose 4-phosphate + fructose 6-phosphate
   rate = CV * rMax_TAL * C_GAP * C_S7P
   with rMax_TAL = 3 mM per second
10. u6PG: 6-phosphogluconate => (nothing)
   rate = CV * mu * C_6PG
11. uRu5P: ribulose 5-phosphate => (nothing)
   rate = CV * mu * C_Ru5P
12. uR5P: ribose 5-phosphate => (nothing)
   rate = CV * mu * C_R5P
13. uX5P: xylulose 5-phosphate => (nothing)
   rate = CV * mu * C_X5P
14. uS7P: sedoheptulose 7-phosphate => (nothing)
   rate = CV * mu * C_S7P
15. uE4P: erythrose 4-phosphate => (nothing)
   rate = CV * mu * C_E4P

Rules and equations
- C_NADPH = 0.16 + 0.516 * time / (25.39 + 0.37 * time + 0.5 * time^2)
- C_NADP = 0.17 - 1.48 * time / (9.71 + 16.1 * time + 0.48 * time^2)
- C_MgATP = 2.3 - 29.83 * time / (29.77 + 13.42 * time + 0.05 * time^2)
- C_G6P = 0.9 + 44.1 * time / (48 + time + 0.45 * time^2)

Parameters
mu (specific growth rate) = 2.77778e-05 per second